One subsystem of Curated model of A. baumannii ATCC 19606 (BioModels MODEL2406250008), a genome-scale metabolic model of Acinetobacter baumannii ATCC 19606 = CIP 70.34 = JCM 6841: 1 reaction and 2 genes.

1. pyruvate:thiamin diphosphate acetaldehydetransferase (decarboxylating), EC 1.2.4.1
   Thiamin diphosphate + Pyruvate -> 2-(alpha-Hydroxyethyl)thiamine diphosphate + CO2  (cytoplasm)
   Genes: PROKKA_02978 and PROKKA_02979

Genes: PROKKA_02978, PROKKA_02979

Subsystem: Glycolysis / Gluconeogenesis; rn00020 Citrate cycle (TCA cycle); rn00620 Pyruvate metabolism; rn01110 Biosynthesis of secondary metabolites; rn01120 Microbial metabolism in diverse environments